Pathway figure: Complement factor I deficiency
Paper: Complement factor I deficiency. Tom Altmann, et al. Neurol Neuroimmunol Neuroinflamm. 2020 May;7(3):e689. PMC7051217, F3
Automatic matches of the figure's words to Homo sapiens gene names (unchecked): CFI, C3, CFB

Caption: Highly simplified cartoon of complement amplification loop pathways indicating (left, normal healthy condition) how C3/C3b levels reflect an equilibrium between 2 cycles: one of C3 cleavage to form C3b that interacts with factor B, which is then cleaved by factor D to form the C3 convertase (C3bBb) to cleave more C3 and a CFI-dependent C3b inactivation cycle. In factor I deficiency (right), a lack of C3b inactivation causes uncontrolled accumulation of C3b, rapid consumption of C3, and activation of the downstream terminal pathway. Excessive activation of the C3b amplification loop can be inferred from CFB levels that are markedly reduced because of consumption. CFB = complement factor B; CFI = complement factor I.
